Pathway: urea degradation
Organism: Staphylococcus aureus (strain Mu3 / ATCC 700698)

Class: Nitrogen metabolism

Sub-pathway: CO(2) and NH(3) from urea (urease route)
Step 1 of 1: Urease subunit gamma, gene ureA (SAHV_2272), UniProt A7X5L9, EC 3.5.1.5
  urea + 2 H2O + H(+) = hydrogencarbonate + 2 NH4(+) [RHEA:20557]
  Location: Cytoplasm
  Evidence for the pathway: by sequence model
Step 1 of 1: Urease subunit beta, gene ureB (SAHV_2273), UniProt A7X5M0, EC 3.5.1.5
  urea + 2 H2O + H(+) = hydrogencarbonate + 2 NH4(+) [RHEA:20557]
  Location: Cytoplasm
  Evidence for the pathway: by sequence model
Step 1 of 1: Urease subunit alpha, gene ureC (SAHV_2274), UniProt A7X5M3, EC 3.5.1.5
  urea + 2 H2O + H(+) = hydrogencarbonate + 2 NH4(+) [RHEA:20557]
  Cofactors: Ni cation
  Location: Cytoplasm
  Evidence for the pathway: by sequence model
